Mechanism that HRF prompts pyroptosis via CaSR/NLRP3/caspase1 signaling pathway under MI/R conditions
High-dose remifentanil exacerbates myocardial ischemia-reperfusion injury through activation of calcium-sensing receptor-mediated pyroptosis. Yejing Zhu, et al. Int J Med Sci. 2023;20(12):NA. PMC10583183, F11

The mechanism that HRF prompts pyroptosis via CaSR/NLRP3/caspase1 signaling pathway under MI/R conditions.

Candidate Homo sapiens genes, from OCR of the figure and alias matching: GSDMD, CASR, NLRP3
